acetate kinase (Acetate kinase, ackA, UniProt P0A6A3)

Organism: Escherichia coli K-12
Cofactors: Magnesium
EC: 2.7.2.1

Function
Involved in kinase activity. Involved in the activation of acetate to acetyl CoA and the secretion of acetate. During anaerobic growth of the organism, this enzyme is also involved in the synthesis of most of the ATP formed catabolically.

Reactions catalysed
Adenosine diphosphate + propanoyl phosphate => Adenosine triphosphate + Propionic acid
Acetylphosphate + Adenosine diphosphate => Adenosine triphosphate + Acetic acid